# F5 mutation
KEGG variant 2153v2, Homo sapiens
Type: Loss of function
Gene: F5  coagulation factor V

Variations:
  mutations; OmimVar: 612309

Networks:
  Coagulation cascade (nt06514)

Diseases:
  Factor V deficiency (H00220)
  Inherited thrombophilia (H00223)
  Budd-Chiari syndrome (H01433)

References:
  Zhang Y et al. The genetics of venous thromboembolism: a systematic review of thrombophilia families. J Thromb Thrombolysis 51:359-369 (2021) doi:10.1007/s11239-020-02203-7
  De Stefano V and Leone G. Resistance to activated protein C due to mutated factor V as a novel cause of inherited thrombophilia. Haematologica 80:344-56 (1995) PMID:7590506
  Janssen HL et al. Factor V Leiden mutation, prothrombin gene mutation, and deficiencies in coagulation inhibitors associated with Budd-Chiari syndrome and portal vein thrombosis: results of a case-control study. Blood 96:2364-8 (2000)
